ADH4 (Homo sapiens): relations recorded in Comparative Toxicogenomics Database
Gene-to-gene relations here were derived automatically, often by joining two papers through a shared chemical. They need not mean that one gene acts on the other.

ADH4 catalyses a step that precedes the step catalysed by ADH1B [PMID 2296157, 4436331, 8460164, 9806434, 9823300, 11128434 and 6 more]; ALDH1A1 [PMID 9982, 224930, 270680, 427099, 1755855, 1889753 and 30 more]; ALDH1B1 [PMID 7779080, 19182438]; ALDH2 [PMID 8512495, 8850269, 9273829, 10780266, 10826103, 11535626 and 10 more]; ALDH3A1 [PMID 2296157, 3466164, 6487654, 9823300, 10424772, 11762128 and 6 more]; ALDH9A1 [PMID 2296157, 6487654, 9823300, 11762128, 12071861, 12592711 and 4 more]; CYP2E1 [PMID 10826103, 19182438].
ADH4 changes the state of ALDH3B1 [PMID 19182438, 20699116]; CASP3 [PMID 19182438, 35158046]; CSF2 [PMID 14619338, 19182438]; CXCL8 [PMID 19182438]; NFKB1 [PMID 10799556, 19182438]; NFKB2 [PMID 10799556, 19182438]; NFKBIA [PMID 10799556, 19182438]; PARP1 [PMID 19182438, 35158046]; PTK2 [PMID 14722101, 16814256, 19182438]; RELA [PMID 10799556, 19182438].
ADH4 controls consumption of ethanol [PMID 9982, 270680, 427099, 1755855, 1985938, 4504607 and 11 more]; ethylene glycol [PMID 21167143]; propan-2-ol [PMID 21167143].
ADH4 controls production of acetaldehyde [PMID 9982, 270680, 427099, 1755855, 1985938, 4504607 and 8 more].
ADH4 has its expression controlled by AHR [PMID 27055685]; ARNT [PMID 27055685]; INS [PMID 28628672].
ADH4 is affected by 17beta-estradiol [PMID 20106945, 32145629]; 2,3,7,8-tetrachlorodibenzodioxine [PMID 11489354, 20106945, 21632981, 21724226, 26159488, 26238291 and 3 more]; 2-palmitoylglycerol [PMID 37199045]; 3,3',4,4',5-pentachlorobiphenyl [PMID 27055685]; 3-isobutyl-1-methyl-7H-xanthine [PMID 28628672]; 3-methylcholanthrene [PMID 27055685]; CGP 52608 [PMID 28238834]; CH-223191 [PMID 27055685]; Lasiocarpine [PMID 32234424]; N(alpha)-methyl-L-tryptophan [PMID 31054353]; N-Nitrosopyrrolidine [PMID 32234424]; N-nitrosodiethylamine [PMID 19638242, 21527772, 24535843]; O-methyleugenol [PMID 32234424]; Rosiglitazone [PMID 25572481]; aflatoxin B1 [PMID 20106945, 22100608, 27153756]; atazanavir sulfate [PMID 33819548]; benzo[a]pyrene [PMID 22316170, 32234424]; bisphenol A [PMID 30903817]; bosentan [PMID 29761207]; cadmium dichloride [PMID 26314618]; chenodeoxycholic acid [PMID 33819548]; cimetidine [PMID 23220590]; copper(II) sulfate [PMID 19549813]; cyclosporin A [PMID 20106945, 25562108, 27989131, 33819548]; deoxycholic acid [PMID 33819548].
ADH4 is affected by dexamethasone [PMID 28628672]; dicrotophos [PMID 28302478]; endosulfan [PMID 26159488, 28673560]; fenofibrate [PMID 25572481]; fomepizole [PMID 21167143]; formaldehyde [PMID 23649840]; glycochenodeoxycholic acid [PMID 33819548]; glycocholic acid [PMID 33819548]; glycodeoxycholic acid [PMID 33819548]; indometacin [PMID 28628672]; lead(0) [PMID 19921347]; naphthoquinone [PMID 23811387]; nefazodone [PMID 33819548]; niclosamide [PMID 28284560]; paracetamol [PMID 29067470, 33819548]; pentachlorophenol [PMID 19822198]; perfluorononanoic acid [PMID 32588087]; perfluorooctane-1-sulfonic acid [PMID 32588087, 36864359]; perfluorooctanoic acid [PMID 20118188, 23626681, 32588087]; phenobarbital [PMID 19084549, 35881160]; quercetin [PMID 21632981]; quinolin-8-ol [PMID 21632981]; silicon dioxide [PMID 25895662]; sodium arsenite [PMID 29301061]; tartrazine [PMID 33819548].
ADH4 is affected by tebuconazole [PMID 30458266]; troglitazone [PMID 25572481]; urethane [PMID 28818685]; valproic acid [PMID 29154799, 29501571].
ADH4 is in a complex with RORA.